An enzyme class
Reactions measured:
- UDP + N-Acetyl-D-mannosamine <-> H2O + UDP-N-acetyl-D-mannosamine
- H2O + 3'-(4-Nitro)phenylphosphate DNA <-> p-Nitrophenol + 3'-Phospho-DNA
- H2O + 3'-Tyrosylphosphate DNA <-> Tyrosine + 3'-Phospho-DNA
- H2O + 3'-(4-Methyl)phenylphosphate DNA <-> 3'-Phospho-DNA + 4-Methylphenol
- H2O + Ribose 1,3-cyclic phosphate <-> Ribose 1-phosphate
- H2O + ADPribose 1'',2''-cyclic phosphate <-> ADPribose 1''-phosphate
- Cholesterol + 1,2-bis-(1-Pyrenebutanoyl)-sn-glycero-3-phosphocholine <-> 2-Acyl-sn-glycero-3-phosphocholine + Cholesteryl-1-pyrenebutyrate
- ATP + H2O <-> ADP + Phosphate
- ADP + H2O <-> Phosphate + AMP
- H2O + CDPcholine <-> CMP + Choline phosphate
- H2O + ADPribose <-> AMP + Ribose-phosphate
- H2O + CDPethanolamine <-> CMP + Ethanolamine phosphate

EC 3.1.4, Phosphoric diester hydrolases (SABIO-RK enzyme)
Class: Hydrolases > Acting on ester bonds > Phosphoric diester hydrolases